Regulated entity: PLAUR
Type: protein
Organism: Homo sapiens
Identifier: Q03405
Protein name: Urokinase plasminogen activator surface receptor

Curated causal relations that act on it:
- PLAU (Urokinase-type plasminogen activator) up-regulates PLAUR by binding.
  Evidence (PMID 16456079; Homo sapiens): The urokinase plasminogen activator binds to its cellular receptor with high affinity and initiates signaling cascades that are implicated in pathological processes including tumor growth, metastasis, and inflammation.
- NFATC1 (Nuclear factor of activated T-cells, cytoplasmic 1) increases the expression of PLAUR by transcriptional regulation.
  Evidence (PMID 23015147; Homo sapiens): Inducible podocyte-specific expression of constitutively active NFATc1 increased podocyte uPAR expression by binding to the Plaur gene promoter (encoding uPAR) in chromatin immunoprecipitation assays.